Curated chemical-gene interactions, Comparative Toxicogenomics Database (part 1 of 4)
Organism: Mus musculus

The compound results in increased expression of mRNA:
- Aard, Abca1, Abca9, Abcg1, Abi3bp, Ablim1, Acot11, Acot9, Acta1, Acta2, Actc1, Actg2, Actn2, Acvrl1, Acy3, Adam12, Adam19, Adam8, Adamts1, Adamts5, Adamts12, Adamts14, Adamts15, Adamts16, Adamts17, Adamts18, Adamts2, Adamts7, Adamts9, Adamtsl1, Adamtsl2, Adamtsl3, Adcy5, Adcy7, Adgb, Adgra2, Adgrd1, Adgre5, Adgrf5, Adgrg6, Adgrl4, Adgrv1, Adh1, Adm, Adora2a, Adra1d, Adra2a, Aebp1, Afap1l1, Afap1l2, Agbl2, Agt, Agtr2, Ahnak, Ahr, AIM1, Airn, Ak5, Ak7, Ak8, Akap14, Akap5, Akr1b8, Akr1c14, Alcam, Aldh1a1, Aldh1a2, Aldh1a3, Aldh1a7, Alox12, Alox15, Alpk2, Alx1, Amer3, Amot, Angpt1, Angpt2, Angptl1, Angptl2, Angptl7, Ankrd1, Ano1, Anpep, Antxr2, Anxa1, Anxa2, Anxa3, Anxa5, Anxa6, Anxa7, Anxa8, Aopep, Aox3, Ap1m2, Ap1s2, Apela, Aplnr, Apoa1, Apoa2, Apoa4, Apoc2, Apod, Apold1, Apom, Aqp1, Aqp3, Aqp4, Arap1, Arap3, Arg1, Arhgap20, Arhgap24, Arhgap25, Arhgap27, Arhgap28, Arhgap29, Arhgap31, Arhgap8, Arhgdib, Arhgef15, Arhgef16, Arhgef19, Arhgef26, Arhgef3, Arhgef5, Arhgef6, Armc3, Arsi, Asah2, Asap3, Asb2, Asb4, Asf1b, Aspn, Astn2, Atp10a, Atp1a2, Atp2a1, Atp2a3, Atp2c2, Atp8a1, Baiap2, Bambi, Barx2, Bbox1, Bcam, Bcas1, Bcl3, Bcl6b, Bdnf, Bgn (PMID 30951980)
- Bicc1, Birc3, Bmp2, Bmp3, Bmp4, Bmp5, Bmp7, Bnc1, Bpifa1, Bspry, Btbd17, C1qa, C1qb, C1qc, C1ql3, C1qtnf1, C1qtnf6, C1qtnf7, C1ra, C1s1, C3ar1, C4b, Cacna1c, Cacnb2, Cadps2, Calcrl, Cald1, Calml4, Camk1d, Capg, Capn1, Capn6, Capsl, Ca2, Ca3, Ca4, Ca7, Casp12, Casp8, Casq2, Cav1, Cav2, Cavin2, Cbln2, Cbr2, Ccbe1, Ccdc102a, Dnaaf19, Cfap263, Ccdc141, Ccdc146, Drc12, Ccdc162, Ccdc17, Ccdc180, Ccdc3, Ccdc33, Ccdc40, Ccdc60, Drc2, Ccdc68, Ccdc74a, Ccdc78, Ccdc80, Cfap184, Cchcr1, Cckar, Cckbr, Ccl2, Ccl6, Ccn1, Ccn2, Ccn4, Ccnd2, Ccno, Ccr1, Ccr5, Cd109, Cd248, Cd34, Cd36, Cd40, Cd52, Cd53, Cd55, Cd74, Cd82, Cd93, Cdc20b, Cdc42ep1, Cdc42ep3, Cdcp1, Cdh1, Cdh11, Cdh17, Cdh26, Cdh3, Cdh5, Cdhr3, Cdkl2, Cdkl4, Cdkn2a, Cdkn2b, Cdkn2c, Cdkn3, Cdo1, Cds1, Ceacam1, Cebpa, Cer1, Ces1d, Cetn4, Cfap126, Cfap144, Cfap157, Cfap161, Cfap206, Cfap299, Cfap43, Cfap44, Cfap45, Cfap52, Cfap65, Cfap70, Cfap77, Cfap91, Cfc1, Cfh, Cgn, Cgnl1, Chga, Chl1, Chodl, Chpt1, Chrd, Chrnb4, Chst5, Chst7, Cibar2, Cilp, Cimap3, Ckap2l, Cldn1, Cldn10, Cldn11, Cldn3, Cldn4, Cldn5, Cldn6, Cldn7 (PMID 30951980)
- Cldn8, Clec1b, Clec3b, Clic5, Clu, Clxn, Cmklr1, Cnn1, Cnn2, Cnr1, Cntn2, Coch, Col10a1, Col11a1, Col12a1, Col13a1, Col14a1, Col15a1, Col16a1, Col18a1, Col1a1, Col23a1, Col26a1, Col27a1, Col2a1, Col3a1, Col4a1, Col4a2, Col4a5, Col5a1, Col5a2, Col6a1, Col6a2, Col6a3, Col7a1, Col8a1, Col9a1, Colec12, Colgalt2, Copz2, Corin, Cped1, Cpm, Cpn1, Cpxm2, Cpz, Crb3, Creb3l1, Creb3l2, Crim1, Cripto, Crispld1, Crispld2, Crlf1, Crocc2, Crtap, Cryab, Crym, Csf1r, Csf2rb, Csgalnact1, Csrnp1, Csrp1, Csrp3, Cthrc1, Ctsh, Ctsj, Ctss, Cx3cr1, Cybb, Cygb, Cym, Cyp1b1, Cyp26a1, Cyp26b1, Cyp2f2, Cyp39a1, Cyp4a12a, Cyth4, D17H6S56E-5, Dab2, Dact1, Dagla, Dcaf12l1, Dcdc2a, Dcn, Ddc, Ddo, Ddr2, Defa6, Defa-rs2, Defa-rs4, Depp1, Deptor, Des, Deup1, Dgkk, Dhrs3, Dio2, Dipk2a, Dkk1, Dkk2, Dlc1, Dlec1, Dlk1, Dll3, Dmd, Dnaaf1, Dnah10, Dnah11, Dnah2, Dnah5, Dnah6, Dnah7b, Dnah9, Dnai1, Dnai2, Dnai3, Dnai4, Dnajb13, Dnali1, Dock1, Dock8, Dok1, Dok4, Dpep1, Drc1, Drc3, Drc7, Dsc2, Dse, Dsel, Dsg2, Dusp2, Dusp6, Dynlrb2, Dynlt4, Dysf, E2f7, Ecm1, Ecm2, Ecrg4, Ecscr, Ect2l, Edn3, Ednra, Eepd1, Efemp1, Efhc1, Efna1 (PMID 30951980)
- Efnb2, Egflam, Egfr, Egr1, Egr3, Ehbp1l1, Ehd2, Ehd4, Ehf, Elk3, Elmo1, Eln, Emb, Emcn, Emilin1, Emp1, Emp2, Emp3, En1, Eng, Enkur, Eno3, Eno4, Enpp1, Enpp2, Enpp3, Epcam, Epha1, Epn3, Eps8l2, Erbb3, Erg, Erich2, Errfi1, Esam, Esm1, Esrp1, Esrp2, Etl4, Ets1, Ets2, Etv4, Eva1a, Eva1b, Evpl, Exph5, Eya1, Eya2, F11r, F13a1, F2rl1, F3, F5, Fam110d, Fam114a1, Fam13a, Fam161a, Fam174b, Fam177a, Fam180a, Gask1b, Fam20a, Mims2, Inka1, Fam216b, Fam3d, Tent5a, Fank1, Fap, Farp1, Fat2, Fbln1, Fbln5, Fbln7, Fbn1, Fbn2, Fcer1g, Fcgr2b, Fcgrt, Fcrl2, Ferd3l, Fermt1, Fga, Fgb, Fgd2, Fgd5, Fgf1, Fgf10, Fgf16, Fgf21, Fgf4, Fgf5, Fgfbp1, Fgg, Fgl2, Fhad1, Fhl2, Fhl3, Fibin, Filip1, Filip1l, Fkbp10, Fkbp7, Fli1, Flrt2, Flt1, Flt4, Flvcr2, Fmn1, Fmod, Fn1, Fndc1, Folr1, Fos, Fosl2, Foxa1, Foxa2, Foxa3, Foxc1, Foxc2, Foxd1, Foxd2, Foxd3, Foxd4, Foxe1, Foxf1, Foxf2, Foxg1, Foxi3, Foxj1, Foxp2, Foxq1, Foxs1, Fras1, Frem1, Frmd6, Frmd7, Fstl1, Fstl3, Furin, Fxyd3, Fxyd5, Fzd2, Fzd4, Fzd5, Fzd6, Gabrp, Galnt3, Gas6, Gas7 (PMID 30951980)
- Gata4, Gata5, Gata6, Gbp2, Gbp2b, Gbp4, Gbp6, Gbp9, Gch1, Gcnt2, Gdf6, Gdnf, Gfpt2, Gfra2, Ghr, Gimap4, Gimap6, Gjb2, Gjb6, Gli1, Gmfg, Gna14, Gng10, Gng11, Gpc3, Gpc4, Gpm6b, Gpr37, Gprc5a, Gprc5c, Gpx3, Gpx8, Gramd2b, Grap, Grb7, Grhl1, Grhl2, Gsc, Gsn, Gstm2, Gstt3, Gucy1a1, Gucy1b1, Gulp1, Gxylt2, Gypc, H19, H1f2, H2bc4, H6pd, Hacd4, Hand1, Hand2, Hapln1, Has2, Has2os, Hba-a1, Hba-x, Hbb-bh1, Hbb-y, Hbegf, Hdc, Hecw2, Heg1, Heph, Hesx1, Hey1, Heyl, Hhex, Hic1, Hjv, Hk3, Hmcn1, Hmx3, Hnf1b, Hnf4a, Hoxa1, Hoxa3, Hoxa4, Hoxa5, Hoxaas2, Hoxb2, Hoxb3, Hoxb4, Hoxb5, Hoxb8, Hoxd8, Hp, Hpn, Hpse, Hrc, Hs3st1, Hs3st3b1, Hs6st2, Hsd11b2, Hspa12b, Hspb7, Hspb8, Htatip2, Htra1, Hydin, Icam2, Ier3, Ifi27, Ifi35, Ifi44, Ifitm1, Ifitm3, Ift80, Igf1, Igf2, Igf2r, Igfbp3, Igfbp4, Igfbp5, Igfbp7, Igsf1, Igsf10, Igsf11, Il10rb, Il13ra1, Il17rc, Il17re, Il1r1, Il1rap, Il33, Il6st, Inhba, Drc11, Drc10, Iqcg, Iqschfp, Iqub, Irag1, Irak2, Irf1, Irf6, Irgm1, Irs1, Isl1, Islr, Ism1, Itga1, Itga11, Itga2, Itga3, Itga5, Itga8, Itga9, Itgb3 (PMID 30951980)
- Itgb4, Itgb5, Itgb6, Itgbl1, Itih2, Itih5, Itm2a, Itpr1, Itpr3, Itpripl2, Jam2, Jam3, Jcad, Jhy, Jph2, Junb, Jup, Kank1, Kank4, Katnal2, Kazald1, Kcnab1, Kcnab3, Kcne4, Kcne5, Kcnj10, Kcnj2, Kcnj3, Kcnj5, Kcnj8, Kcnk1, Kcnk13, Kcnk3, Kcnmb4, Kcnq5, Kcnrg, Kcns3, Kcp, Kdelr3, Kdf1, Kdr, Kif18a, Kif19a, Kif26b, Kif27, Kif9, Kitl, Klf6, Klhl30, Klhl4, Klhl41, Klhl6, Kng1, Krt14, Krt15, Krt17, Krt18, Krt19, Krt20, Krt4, Krt5, Krt7, Krt8, Krt80, Lacc1, Lad1, Lama2, Lama3, Lama4, Lama5, Lamb1, Lamb3, Lamc2, Lamc3, Laptm5, Lats2, Layn, Lbp, Lcp1, Ldlrad4, Ldlrap1, Lepr, Lfng, Lgals1, Lgals2, Lgals3, Lgals3bp, Lgals9, Lgi3, Lgr5, Lhfpl6, Lhx1, Lilrb4a, Limch1, Lims2, Lingo1, Lipg, Llgl2, Lmcd1, Lmna, Lmo7, Lmod1, Lmx1a, Lox, Loxl1, Loxl2, Loxl4, Lpar1, Lpar4, Lpcat2, Lpl, Lpp, Lrguk, Lrrc10b, Lrrc15, Lrrc17, Lrrc18, Lrrc23, Lrrc32, Lrrc46, Lrrc74b, Lrriq1, Lrrk1, Lsp1, Lsr, Ltb, Ltbp1, Ltbp2, Ltbp4, Lum, Lurap1l, Lypd2, Lypd6, Lypd6b, Lyz2, Mab21l4, Macc1, Maf, Mal, Mal2, Mall, Man2a1, Maob, Map2k3, Map3k19, Mapk13, Mapk15, Marveld1, Marveld2, Masp1 (PMID 30951980)
- Mb, Mbnl2, Mboat1, Mdfic, Mdh1b, Me1, Medag, Mef2c, Meig1, Meioc, Meox2, Mertk, Mesp1, Met, Metrnl, Mfap2, Mfap4, Mfap5, Mgp, Mhrt, Mkx, Mlc1, Mme, Mmp12, Mmp11, Mmp2, Mmp23, Mmp9, Mmrn2, Mnd1, Mns1, Mogat2, Morn5, Moxd1, Mpeg1, Mpzl2, Mr1, Mrc1, Mrc2, Mrgprf, Msc, Msln, Msr1, Msrb3, Msx1, Msx1os, Msx2, Mt2, Muc4, Mvp, Mxra8, Myadm, Myb, Mybpc3, Myc, Mycbpap, Myct1, Myh11, Myh14, Myh6, Myh7, Myh8, Myh9, Myl1, Myl12a, Myl2, Myl3, Myl6b, Myl7, Myl9, Mylip, Mylk3, Mylpf, Myo1c, Myo1d, Myo5c, Myocd, Myod1, Myof, Myog, Myom2, Myom3, Myoz2, Myrf, Myzap, Nab1, Nab2, Nagpa, Nbl1, Nckap1l, Nde1, Neb, Nebl, Nedd9, Nek11, Nek5, Nes, Net1, Nfic, Nfix, Nherf2, Nhsl2, Niban1, Nid1, Nid2, Nipal4, Nkd1, Nkd2, Nkx2-1, Nkx2-2, Nkx2-3, Nkx2-5, Nkx3-1, Nkx3-2, Nkx6-1, Nme5, Nme9, Nnat, Nod1, Nos3, Notch4, Noto, Notum, Nox4, Nphp1, Npr1, Npr3, Nptx1, Nptx2, Npvf, Npy1r, Nqo1, Nr4a2, Nr4a3, Tec, Nrk, Nrp1, Nrp2, Nt5e, Ntf3, Ntf5, Ntn1, Ntng1, Nuf2, Nupr1, Nxf7, Nxph1, Nyap1, Nyap2, Oaf, Oasl2, Ocln (PMID 30951980)
- Odad1, Odad2, Odad3, Odad4, Ogn, Olfml1, Olfml2a, Olfml2b, Olfml3, Oprk1, Osmr, Osr1, Osr2, P2ry14, P3h3, P4ha1, P4ha2, P4ha3, Padi2, Pag1, Pakap, Pamr1, Pappa2, Parm1, Parp10, Parp3, Patj, Pax1, Pax9, Pbk, Pcdh1, Pcdh12, Pcdh18, Pcdh7, Pcdha9, Pcdhb19, Pcdhb22, Pcdhga6, Pclaf, Pcolce, Pcsk1, Pcyt1b, Pde1a, Pde3a, Pde4b, Pde4d, Pde5a, Pde8b, Pdgfb, Pdgfc, Pdgfra, Pdgfrb, Pdgfrl, Pdlim2, Pdlim3, Pdlim5, Peak1, Pear1, Pecam1, Peg3, Peg3os, Penk, Perp, Pf4, Pgam2, Pgf, Pgm5, Phactr2, Phf19, Phlda2, Phldb2, Phox2b, Phyhd1, Pi15, Pierce2, Piezo2, Pih1d2, Pitx2, Pkd2, Pkdcc, Pkp1, Pkp3, Pla2g4a, Pla2r1, Plaat3, Plau, Plaur, Plcg2, Plcl1, Pld1, Pld2, Plekha2, Plekhb1, Plekhh2, Plekho2, Plet1, Plet1os, Pln, Plod2, Pls1, Pls3, Pltp, Plvap, Plxdc2, Plxna2, Plxna4, Plxnd1, Pmepa1, Pmp22, Pnp2, Poc1a, Podn, Pof1b, Pomc, Pon2, Popdc1, Popdc2, Postn, Ppfibp2, Ppic, Ppl, Ppp1r13b, Ppp1r36, Ppp1r3b, Ppp1r3c, Prdm1, Prelp, Prickle1, Cavin3, Prkch, Prkd1, Prl2a1, Prl2c3, Prl2c5, Prl3b1, Prnd, Prom1, Prom2, Proser2, Prr15l, Prr29, Prrx1, Prrx2, Prss12, Prss22, Prss23, Prss35, Prss57, Prss8, Psca (PMID 30951980)
- Psmb8, Ptch1, Ptch2, Pter, Ptges, Ptgr1, Ptgs1, Ptgs2, Ptprb, Ptprk, Ptprv, Cavin1, Pygl, Pygm, Rab13, Rab25, Rab27b, Rab29, Rab37, Rab38, Rab3il1, Rabgap1l, Ralyl, Rarb, Rarg, Rasef, Rasgrp3, Rasip1, Rasl11b, Rassf10, Rassf4, Rassf9, Rax, Rbm24, Rbm43, Rbm47, Rbms1, Rbp1, Rbp4, Rbpms, Rcsd1, Reck, Reg3g, Rem2, Rerg, Ret, Rflna, Rgs17, Rgs22, Rgs5, Rhoc, Rhod, Rhoj, Rhox9, Rigi, Rin3, Rnase4, Rnf128, Rnf43, Robo4, Ror1, Ror2, Rplp2-ps1, Rps27rt, Rrad, Rsph1, Rsph4a, Rspo3, Rtl3, Runx1, Runx2, Ryr2, S100a10, S100a11, S100a6, S1pr1, S1pr2, S1pr3, Samd3, Samd9l, Sap25, Sardh, Saxo2, Saxo4, Sbspon, Scara3, Scara5, Scarf1, Scel, Scnn1a, Sdc2, Sec14l3, Sec14l4, Sec24d, Selenop, Sema3c, Sema3d, Sema3e, Sema5a, Sema6d, Sema7a, Septin8, Serpina1a, Serpina1b, Serpina1c, Serpina1d, Serpinb10, Serpinb11, Serpinb5, Serpinb6a, Serpinb6b, Serpinb8, Serpinb9, Serpine1, Serpine2, Serpinf1, Serping1, Sertad4, Sfn, Sh3bgr, Sh3d19, Mnmip1, Shank3, Shc1, She, Shh, Shisa2, Shroom4, Siglec1, Siglecg, Six1, Six2, Slc13a4, Slc16a1, Slc16a12, Slc16a9, Slc17a8, Slc18a3, Slc22a8, Slc27a2, Slc31a2, Slc38a3, Slc38a4, Slc39a12, Slc40a1, Slc6a13, Slc6a2, Slc6a3, Slc6a4, Slc7a2, Slc8a1 (PMID 30951980)
- Slco1a5, Slco2a1, Slco2b1, Slit1, Slit2, Slit3, Slitrk6, Smad6, Smad9, Smagp, Smoc2, Smtn, Smyd1, Snai1, Snai2, Sncaip, Sned1, Sntn, Snx7, Sod3, Sostdc1, Sowahb, Sox17, Sox18, Sox7, Sp5, Spaca9, Sparc, Sparcl1, Spata17, Spata18, Spdef, Spef2, Spin2c, Spink1, Spint1, Spint2, Spock1, Spon2, Spp1, Spp2, Sprr1a, Sprr2a3, Spry1, Spry4, Spsb1, Sptb, Sqor, Srpx, Srpx2, St14, St3gal1, St3gal6, St8sia4, Stab1, Stard13, Stard8, Stat6, Stbd1, Stc1, Steap3, Steap4, Stk17b, Stk26, Ston1, Stox1, Stra6, Styxl2, Sulf1, Susd1, Svep1, Svil, Swap70, Synj2, Synpo, Synpo2, Synpo2l, Syt7, Sytl1, Sytl2, Tac2, Tacr1, Tacstd2, Tagln, Tagln2, Tamalin, Tap2, Tbx1, Tbx15, Tbx18, Tbx2, Tbx20, Tbx3, Tbx5, Tcea3, Tcf19, Tcf21, Tcp11l2, Tdo2, Tdrd5, Tdrp, Tek, Tekt1, Tekt4, Tenm4, Tes, Tfpi, Tgfb1, Tgfb1i1, Tgfb2, Tgfb3, Tgfbi, Tgfbr2, Tgfbr3, Tgm2, Th, Thbd, Thbs1, Thbs2, Thsd1, Thsd4, Tie1, Timd2, Timp2, Timp3, Timp4, Tinagl1, Tle6, Tll1, Tln1, Tlr4, Tlx1, Tm4sf1, Tmbim1, Tmc5, Tmem100, Tmem119, Tmem125, Tmem132c, Tmem150c, Tmem184a, Tmem200a, Tmem200c, Tmem204, Tmem212, Tmem252, Tmem254, Tmem26, Cdc50b, Tmem37 (PMID 30951980)
- Tmem45a, Tmem51, Tmem64, Mymk, Tmprss2, Tmt1a, Tmtc1, Tnc, Tnfrsf12a, Tnfsfm13, Tnnc1, Tnnc2, Tnni1, Tnni2, Tnnt1, Tnnt2, Tnnt3, Tns1, Tns2, Tns3, Tns4, Tor4a, Tpd52l1, Tph1, Tph2, Tpm1, Tpm2, Tppp3, Trabd2b, Traf3ip2, Trem2, Trf, Trib3, Tril, Trim14, Trim29, Trim55, Trmt9b, Trp63, Trpc6, Tspan1, Tspan11, Tspan15, Tspan4, Tst, Ttc21a, Ttc29, Ttn, Ttr, Twist1, Twist2, Tyrobp, Ubald2, Ube2ql1, Ubxn10, Ulk4, Unc13c, Unc45b, Unc5b, Unc93b1, Upk1b, Upk3b, Upk3bl, Upp1, Usp29, Usp53, Vamp8, Vasn, Vcan, Vcl, Vegfd, Vgll2, Vgll3, Vill, Vnn1, Vrtn, Vstm4, Vtcn1, Vtn, Vwa3a, Vwa5b1, Vwf, Wdpcp, Wfdc2, Wif1, Wipf1, Wipi1, Wls, Wnk4, Wnt1, Wnt11, Wnt2, Wnt5a, Wnt5b, Wnt6, Wnt9a, Wt1, Xirp1, Zbtb38, Zfp36, Zfp474, Zfp703, Zfp711, Zfp750, Zfpm2, Zim1, Zmynd10, Zyx (PMID 30951980)
- Aar2, Abat, Abca6, Abca8a, Abcd2, Abcd3, Abhd15, Abhd18, Abhd2, Abhd3, Acaa2, Acad11, Acad12, Acads, Acat1, Ace2, Ackr4, Acly, Acmsd, Acot1, Acot13, Acot4, Acox1, Acox2, Acsl4, Acsl5, Acss2os, Actg1, Actr6, Adam9, Adap2, Adarb1, Adat2, Adgra3, Adgre1, Adgre4, Adnp, Adnp2, Adora1, Adra1a, Aff4, Afg2b, Afg3l1, Agap1, Agbl3, Agfg2, Agmo, Ago2, Ago3, Ahcyl, Aifm1, Aig1, Ak4, Akirin1, Akr1c13, Akr1c19, Akr1c20, Akr1c6, Aldh3a2, Aldh4a1, Aldh5a1, Alg10, Alkbh5, Alkbh8, Als2, Alyref, Ank, Ankfy1, Ankrd28, Ankrd33b, Ankrd46, Ankrd50, Ankrd52, Anks4b, Anp32b, Anp32e, Anxa11, Ap1g1, Ap2b1, Aph1b, Apmap, Apob, Appbp2, Aqr, Areg, Arf1, Arf2, Arfgef1, Arfip1, Arhgap35, Arhgap5, Arhgef12, Arhgef37, Arid5b, Arih1, Arl1, Arl10, Arl15, Arl4d, Arl5a, Armc1, Armh3, Arpc4, Arrdc3, Arsb, Asap1, Ascc3, Ash1l, Atf1, Atf2, Atf6, Atf7ip, Atg13, Atg4c, Atic, Atl2, Atl3, Atp1a1, Atp2b1, Atp5f1a, Atp5f1b, Atp5pb, Atp6v0e2, Atp6v1a, Atp6v1b2, Atpaf1, Atrnl1, Atxn1, Atxn10, Atxn1l, AV051173, Avl9, Avpr1a, AY074887, B4gat1, Bbln, Bbof1, Bche, Bcl2l2, Bend3, Blmh, Bloc1s3, Bloc1s5, Bmpr1a, Bmpr2, Bod1l, Bpnt1, Bpnt2, Brf2, Brwd3 (PMID 38685157)
- Btbd7, C1galt1, C2cd2l, C3, C4bp, Cacul1, Calm2, Caln1, Calu, Camk2n2, Camsap2, Cand1, Canx, Caprin1, Capza1, Ca5a, Ca6, Carnmt1, Cbl, Cbx3, Cbx8, Ccdc117, Ccdc126, Ccdc186, Ccdc25, Ccdc8, Ccdc85c, Ccdc91, Ccl7, Ccne1, Ccny, Ccpg1, Cct4, Cct5, Cd247, Cd302, Cd47, Cd5l, Cdc26, Cdc37, Cdc37l1, Cdc42se2, Cdc5l, Cdc73, Cdkn1a, Cds2, Celf1, Cep104, Cep19, Cep76, Ces1g, Ces2e, Cetn3, Cfap97, Cfhr1, Cfi, Cflar, Cggbp1, Chchd4, Chm, Chmp1b2, Chmp2b, Chmp5, Chmp6, Chordc1, Chp2, Chrm3, Chrna2, Chsy3, Chtf8, Ciao2a, Ciita, Cirbp, Clcn3, Clcn5, Cldn12, Cldn2, Cldnd1, Clec14a, Clic4, Clint1, Clock, Clpx, Cltc, Cmas, Cmc2, Cmtm4, Cmtm6, Cmtr1, Cnot1, Cnot6l, Cnot9, Coasy, Cog5, Cog6, Cog7, Colec10, Colgalt1, Commd2, Copb2, Cops4, Cops6, Cops8, Cops9, Coro1c, Cox15, Cox7a2l, Cpb2, Cpn2, Cpne3, Cpox, Cps1, Cpt1a, Crebbp, Crebl2, Crp, Cry2, Crybg1, Cryz, Csad, Csnk1g1, Csnk2b, Cstb, Cth, Ctif, Ctnnb1, Ctnnd1, Ctsc, Ctsf, Ctso, Cttnbp2nl, Cul4b, Cxadr, Cxcl13, Cyb5b, Cyb5d1, Cyb5r4, Cyp1a1, Cyp20a1, Cyp2b10, Cyp2c29, Cyp2j5, Cyp2u1, Cyp3a11, Cyp3a13, Cyp3a59, Cyria, D16Ertd472e, D5Ertd579e, Dag1 (PMID 38685157)
- Dbndd1, Dcaf10, Dcaf7, Dctn4, Dcun1d4, Ddb1, Ddi2, Ddit4, Ddx10, Ddx18, Ddx19a, Ddx19b, Ddx3x, Ddx6, Degs1, Dennd11, Dennd4c, Dennd6a, Derl3, Dgkd, Dhcr24, Dhdds, Dhdh, Dhrs1, Dhrs7, Dhrs9, Dhrsx, Dhtkd1, Dhx15, Dhx9, Dlat, Dld, Ldhd, Dlk2, Dlx2, Dlx3, Dmrt1i, Dnajb9, Dnajc12, Dnajc16, Dnajc22, Dnajc25, Dnajc28, Dnajc3, Dnpep, Dph1, Dpp3, Dpp8, Dpy19l4, Dpy30, Dpys, Dsp, Dstn, Dubr, Dusp16, Dusp4, Dusp5, Dync1li1, Dync1li2, Dynll2, Dyrk2, E2f6, Eaf1, Echs1, Edem1, Eef1a1, Eef1akmt1, Eef2, Efcab14, Efr3a, Egln3, Egr2, Ehhadh, Eif2ak2, Eif2ak3, Eif2s1, Eif2s3x, Eif3l, Eif4ebp2, Eif4g1, Eif4g2, Eif6, Elf1, Elk4, Elovl3, Emc10, Emd, Enpp4, Enpp5, Entpd1, Entpd5, Entpd7, Eola1, Epas1, Epm2a, Erc1, Erf, Etf1, Erich1, Erlin2, Ermp1, Ern1, Ero1a, Ero1b, Esyt1, Etaa1, Etfdh, Etnk1, Exo5, Exoc6, Extl2, F13b, F2, F8, Fads6, Fam107a, Fam117b, Fam174a, Fam20b, Mims1, Fam3c, Fam81a, Sack1d, Fam8a1, Fam91a1, Fat1, Fbp1, Fbxo32, Fbxo38, Fbxo9, Fbxw11, Fem1c, Fgd3, Fgd4, Fhod3, Fitm2, Fkbp5, Fkbp9, Fktn, Flot2, Fmo5, Fn3krp, Fnbp1l, Fndc3b, Folr2, Fosb, Foxk1, Foxn3, Foxo3, Frat2, Frk, Fth1 (PMID 38685157)
- Ftl1, Fzd1, G3bp2, Gab2, Gabarapl1, Gabra3, Gak, Gan, Garem1, Gas1, Gas2, Gatad2b, Gbe1, Gbf1, Gcc2, Gcnt4, Gda, Gdf10, Gfm1, Gfod1, Gfpt1, Gfra1, Ggnbp2os, Gid4, Glce, Gldc, Glg1, Glo1, Glyr1, Gmps, Gna12, Gna13, Gng3, Gnmt, Golga3, Golm2, Gopc, Gosr2, Gpalpp1, Gpam, Gpatch2l, Gprin3, Gpx1, Gspt1, Gss, Gsta2, Gsta3, Gsta5, Gtf2e1, Gtf3c4, Gucy1a2, Guk1, Gusb, Gxylt1, Gzf1, H2az1, H4c9, Hacl1, Hadh, Hadha, Hadhb, Harbi1, Hcfc1, Hcls1, Heatr3, Heatr5b, Heca, Hectd1, Herpud2, Hes1, Hgf, Hif1an, Hipk2, Hlcs, Hmgb2, Hmgb3, Hmgcl, Hmgn1, Hmgn5, Hmox1, Hnmt, Hnrnph2, Hnrnpm, Hnrnpr, Homez, Hook1, Hpgd, Hs2st1, Hsd17b12, Hsd17b13, Hsdl2, Hsp90aa1, Hsp90ab1, Hsp90b1, Hspa13, Hspa1b, Hspa2, Hspa4l, Hspa9, Hspd1, Hsph1, Hyal1, Hycc1, Hyou1, Iars1, Iars2, Iba57, Ibtk, Icmt, Id1, Id3, Idh2, Ido2, Ids, Ifit1bl2, Ifngr2, Igfbp1, Iigp1c, Il12rb2, Il22ra1, Il6ra, Hacl2, Imp4, Ino80dos, Insig2, Ints15, Intu, Ipmk, Ipo7, Ipo8, Ipp, Irf2bpl, Irs2, Isca1, Isoc1, Itch, Itgb1, Itgb8, Itm2c, Itpkb, Itprid2, Itpripl1, Jph1, Jpt2, Kat2b, Kat6a, Kat7, Katnal1, Kbtbd7, Kcnj16 (PMID 38685157)
- Kcnk5, Kctd12, Kdm2a, Kdm7a, Kidins220, Kif16b, Kif1b, Kif1c, Kif3b, Klb, Klf12, Klf13, Klf3, Klf4, Klhdc7a, Klhl13, Klhl21, Klhl24, Klhl28, Kpna1, Kpna2, Kpna3, Kpna6, L2hgdh, Lactb, Lactb2, Lamp1, Lap3, Laptm4b, Larp1b, Larp4, Lclat1, Lcor, Lct, Ldha, Lgalsl, Lig4, Lima1, Lipa, Lix1l, Lmbrd2, Lmod2, Lnpep, Lonp2, Lonrf1, Lpgat1, Lrat, Lrp11, Lrp2, Lrp5, Lrpap1, Lrrc20, Lrrc3, Lrrc42, Lrrc58, Lrrc73, Lrrc8d, Lrrn4, Lsm12, Ltn1, Ly6e, Lyn, Lyplal1, Lysmd3, Lyst, Lyve1, Macf1, Magi3, Man1a2, Manf, Maoa, Map3k13, Map3k2, Mapk1, Marchf1, Marchf7, Mavs, Mb21d2, Mboat7, Mcat, Mcc, Mccc1os, Mccc2, Mcm4, Mcm5, Mdh1, Med1, Med13, Med22, Megf9, Mesd, Mettl16, Mfhas1, Mfsd1, Slc60a1, Slc60a2a, Slc60a2-ps2, Mfsd6, Mgam, Mgat2, Mgat5, Mia3, Mical2, Micos13, Midn, Mindy2, Mir135a-1, Mir3074-1, Mir3074-2, Mir503hg, Mir568, Mir6340, Mir6381, Mis12, Mlec, Mlf2, Mmgt1, Mmp19, Mmut, Mnat1, Mob1a, Mob1b, Mocos, Mocs3, Mon1b, Morf4l1, Mpc1, Mpdu1, Mrfap1, Mroh8, Mrpl3, Mrpl44, Mrpl46, Mrps12, Mrps22, Mrs2, Msantd4, Msi2, Msmp, Mtch1, Psap, Mtcl2, Mtfr1, Mtmr6, Mtmr9, Mtpn, Mtr, Mtrex, Mttp, Mug1, Mug2 (PMID 38685157)
- Mup2, Myh10, Myo1b, Myo5b, N4bp2, Naa50, Naif1, Nap1l1, Narf, Nars2, Natd1, Nbas, Nbeal1, Ncald, Ncbp3, Nck1, Ncoa2, Ncoa4, Ndc1, Ndfip2, Ndst1, Ndufs1, Necab2, Necap1, Nectin3, Neo1, Ngfr, Ngly1, Nhlrc2, Nhlrc3, Nhsl3, Nicn1, Nomo1, Nono, Notch2, Npc2, Npl, Nploc4, Nr3c1, Nr5a2, Nrbf2, Nsf, Nsun3, Nt5dc1, Nt5dc3, Ntn4, Nuak1, Nub1, Nudt12os, Nup153, Nup62cl, Ocel1, Odc1, Ogfod1, Oip5, Oip5os1, Oit3, Olr1, Oma1, Onecut1, Opa1, Opa3, Orai3, Ormdl1, Osgepl1, Ostc, Ostm1, Otud1, Otud6b, Oxct1as, Oxr1, Oxsr1, P2ry2, P2ry4, Pafah1b1, Paics, Paip2b, Papolg, Paqr9, Pard6b, Parg, Parp12, Particl, Pawr, Pcbd2, Pcca, Pccb, Pcdh17, Pcdhgc3, Pcgf3, Pcolce2, Pcsk6, Pcyt1a, Pdcl, Pde12, Pde7b, Pdhx, Pdia4, Pdia6, Pdk4, Pdlim1, Pdpk1, Pdpr, Pdss2, Pdxk, Peli3, Pex7, Pfkm, Pfn2, Pgam1, Pggt1b, Pgk1, Pgm1, Pgm2l1, Phf8, Phtf2, Pi4ka, Pid1, Pigg, Pigr, Pigt, Pik3c2a, Pin1, Pisd, Pisd-ps3, Pithd1, Pitx3, Pja2, Plek, Plekhb2, Plin3, Plin5, Plppr3, Plxna1, Plxnc1, Pm20d1, Pm20d2, Pmpcb, Pmvk, Pnp, Pnpla8, Podxl, Polr1f, Polr2b, Polr2l, Polr2m, Polr3g, Pomt2, Ppa1, Ppat (PMID 38685157)
- Ppifos, Ppm1f, Ppm1l, Ppp1cb, Ppp1r3e, Ppp3r1, Ppp4r1, Ppp4r3b, Pptc7, Prdx1, Prep, Prex2, Prkaa2, Prpf38a, Prr16, Prrc2c, Prune1, Psma5, Psmd11, Psmd13, Psmd2, Psmd5, Psmd7, Psmd8, Psme4, Pstpip2, Ptger4, Ptgr2, Ptgr3, Ptk2b, Ptpn11, Ptpn3, Ptpn4, Ptpra, Ptprf, Ptprg, Ptprj, Ptprm, Pttg1ip, Pwp1, Pzp2, Qki, Qpct, Qpctl, Qprt, Qsox1, R74862, Rab11fip2, Rab11fip4, Rab1a, Rab5a, Rab5b, Rab5if, Rab6a, Rabgap1, Raet1d, Ran, Rap1b, Rap2a, Rapgef2, Rassf8, Rbbp7, Rbbp9, Rbm45, Rbsn, Rc3h1, Rc3h2, Rcor1, Rdm1, Reep3, Rel, Rell1, Reln, Reps2, Rest, Retreg2, Retreg3, Retsat, Rfc1, Rfwd3, Rhoa, Rhobtb1, Ric1, Ripk4, Rnaset2b, Rnd1, Rnf121, Rnf125, Rnf130, Rnf14, Rnf141, Rnf185, Rnf19b, Rnf217, Rnf26, Rnf4, Ro60, Robo2, Rora, Rpa1, Rpl4, Rprd1a, Rprd1b, Rps6kc1, Rraga, Rrm1, Rrm2, Rrp8, Rsad2, Rspry1, Rtcb, Rtn4, Rwdd1, Rxra, Rybp, Saa1, Sacm1l, Samhd1, Sanbr, Sarnp, Scarb1, Scarb2, Scd4, Scfd1, Scfd2, Scpep1os, Sdc1, Sdha, Sdhd, Sdr9c7, Sec22b, Sec22c, Sel1l, Selenoh, Septin10, Septin11, Septin7, Septin9, Serinc3, Serinc5, Serpina3m, Serpina3n, Serpina5, Sesn3, Setx, Sf3b6, Sgk1, Sgms2, Sh3bgrl2, Sh3bp5l (PMID 38685157)
- Sh3pxd2a, Shprh, Siae, Siah1b, Sik2, Skic3, Skic8, Skil, Slc10a1, Slc10a5, Slc16a10, Slc16a2, Slc22a1, Slc25a13, Slc25a15, Slc25a30, Slc25a32, Slc25a44, Slc25a46, Slc25a48, Slc25a5, Slc26a2, Slc27a4, Slc30a1, Slc30a7, Slc35e1, Slc35e4, Slc35f5, Slc35g1, Slc38a10, Slc39a11, Slc39a6, Slc39a8, Slc41a2, Slc44a1, Slc48a1, Slc4a4, Slc5a6, Slc6a6, Slc9a6, Slco1a1, Slco1b2, Smad2, Smarcc1, Smc1a, Smc3, Smim13, Smpdl3a, Smug1, Snap29, Snap47, Snhg14, Snrnp35, Snrpb, Sntb1, Sntb2, Snw1, Snx12, Snx16, Snx25, Snx27, Snx29, Snx30, Soat1, Socs3, Socs4, Sorbs2os, Sowahc, Sox6, Sp140l1, Sp4, Spart, Spata9, Spcs1, Spidr, Spop, Spred2, Spryd3, Spty2d1, Srebf2, Srgap3, Srp54a, Srpra, Ssrp1, Ssx2ip, St13, St6gal1, St6galnac6, Stat3, Steep1, Stim1, Stk24, Stk35, Ston2, Stt3a, Stt3b, Stx12, Stx18, Stx3, Sucla2, Suclg1, Sumf1, Sumo2, Sumo3, Suox, Svip, Syde2, Sypl1, Sys1, Taco1, Tango6, Tapbpl, Tars3, Tat, Tax1bp3, Tbc1d14, Tbc1d16, Tbc1d8b, Tbc1d9, Tbl1x, Tceal9, Tceanc2, Tcf12, Tenm3, Tent5c, Tex2, Tex261, Tfcp2l1, Tgfa, Thap12, Thoc3, Thrb, Thumpd1, Timm23, Timm29, Tiparp, Tlcd3a, Tlcd4, Tlr8, Tm2d1, Tm9sf2, Tm9sf3, Tmc7, Tmcc3, Tmem106b, Tmem109, Tmem123, Tmem131, Tmem164, Tmem168 (PMID 38685157)
- Tmem170, Tmem245, Tmem248, Tmem260, Tmem33, Tmem41a, Tmem63b, Tmlhe, Tmod3, Tmtc3, Tmx1, Tmx4, Tnfaip3, Tnk2os, Tnks, Tnpo1, Tnpo3, Tomm20, Tor1aip1, Tpbgl, Tpi1, Tppp, Tram2, Trappc4, Trappc9, Trib1, Trim2, Trim32, Trim37, Trim44, Trim56, Trip11, Trp53inp1, Trub2, Tspan8, Tspyl1, Ttc33, Ttc7, Tubb4b, Tubb6, Tufm, Tulp4, Tusc3, Tvp23b, Twsg1, Txnip, Uba6, Ube2g2, Ube2j2, Ube2v1, Ube2z, Ube3a, Ube3c, Ube3d, Ube4bos3, Ubfd1, Ubqln1, Ubqln2, Ubr1, Ubxn2a, Ubxn7, Ugt1a1, Ugt1a5, Ugt1a6a, Ugt1a6b, Ugt1a9, Ugt2b1, Ugt3a1, Ugt3a2, Uhmk1, Ulk2, Unc119b, Unc13b, Unc50, Urad, Usf3, Usp1, Usp12, Usp22, Usp27x, Usp46, Usp5, Usp6nl, Usp9x, Utp14b, Utrn, Uxs1, Vamp7, Vapb, Vat1, Vbp1, Vcam1, Vcp, Vgll4, Virma, Vps13b, Vps33a, Vps35, Vsig4, Vti1b, Vwa5a, Wapl, Wasf2, Washc4, Wdfy2, Wdr25, Wdr7, Wee1, Wfdc17, Wfdc21, Xcr1, Xkr8, Xpc, Xpnpep3, Xpo7, Xpr1, Xrcc2, Xrn2, Yae1d1, Yars2, Ybx1, Yipf3, Yipf6, Ykt6, Yod1, Ywhag, Zbed6, Zbtb14, Zbtb33, Zbtb41, Zbtb9, Zc3h7b, Zdhhc21, Zdhhc9, Zfp30, Zfp324, Zfp366, Zfp367, Zfp36l2, Zfp407, Zfp423, Zfp456, Zfp516, Zfp518a, Zfp652, Zfp664, Zfp709, Zfp729a, Zfp874a, Zfp955a (PMID 38685157)
- Zfp961, Zfp964, Zfyve16, Zgpat, Zhx1, Zhx2, Zhx3, Zswim7, Zwint, Zyg11a, Zyg11b (PMID 38685157)
- Aspa, Btbd16, Cldn14, Cyp2j12, Ermn, Fa2h, Fst, Galnt6, Gjb1, Gpr62, Hapln2, Insc, Mbp, Mobp, Mog, Ninj2, Npb, Opalin, Plp1, Ppp1r14a, Sec14l5, Smco3, Tspan2, Ugt8a (PMID 36706583)
- Camk2b, Ccl8, Eef2k, Esrrb, Igha, Ighg1, Ighg2b, Igkc, Jchain, Kcnh2, Nek7, Pcdhgb4, Ppm1k, Selenbp2, Sfxn2, Smim5, Sv2a, Zfp950 (PMID 37611474)
- Bak1, Bax, Casp3, Casp6, Casp7, Casp9, Il1b, Il6, Nos2, Tnf, Tnfrsf1a (PMID 31453682)
- Cdc20, Eea1, Hspa5, Mdm2, Sec61a1, Sec61b, Sec61g, Snap23 (PMID 35387338)
- Akt1, Akt2, Hif1a, Hk2, Pik3r1, Pkm, Slc2a1 (PMID 34147605)
- Aadat, Kmo, Kyat1 (PMID 38266696)
- Cfd, Fabp4, Plin1 (PMID 38388800)
- Atf3, Igf1r (PMID 37164221)
- Nr1h4, Slc2a2 (PMID 30145421)
- Il4 (PMID 35278557)

The compound results in decreased expression of mRNA:
- A2ml1, Aaas, Aarsd1, Aasdh, Abca7, Abcc10, Abcc5, Abcg5, Abhd1, Abhd10, Abhd11, Abhd11os, Abhd14a, Abi3bp, Ablim2, Abraxas1, Acap1, Acap3, Accs, Acot13, Acrbp, Acta2, Actg2, Acvr2b, Adam1a, Adam33, Adam4, Adamts10, Adamts14, Adamts6, Adamts7, Adamtsl4, Adamtsl5, Adck5, Adcy4, Adcy5, Adcy7, Adgb, Adgrd1, Adgrg2, Adgrg3, Adgrl1, Adh7, Adrb2, Adrb3, Adtrp, Ager, Agpat1, Akap8, Akap8l, Akna, Alad, Albfm1, Aldoa, Aldoc, Alg12, Alkbh1, Alkbh2, Alkbh3, Alkbh3os1, Alkbh4, Alkbh6, Alpk1, Als2cl, Amn1, Anapc13, Anapc15, Ang, Angpt2, Angptl6, Angptl8, Ankrd10, Ankrd13b, Ankrd16, Ankrd23, Ankrd24, Ankrd37, Anks3, Ankzf1, Ano8, Antkmt, Anxa13, Anxa9, Aoc2, Aopep, Ap1g2, Ap2s1, Ap5z1, Apbb3, Apc2, Apoa1, Apoa2, Apoc1, Apoc2, Apoc3, Apoc4, Apol9b, Appl2, Arap3, Arf5, Arfip2, Arhgap27, Arhgap4, Arhgap40, Arhgap45, Arhgap9, Arhgef1, Arhgef15, Arhgef25, Arhgef6, Arl2, Arrb2, Arrdc1, Arrdc2, Arv1, Arvcf, Asic3, Aspdh, Aspg, Aspn, Aspscr1, Atf4, Atg16l2, Atg9b, Atox1, Atp13a1, Atp1a2, Atp2a1, Atp2a3, Atp2c2, Atp5f1e, Atp5pd, Atp6v1c2, Atxn7l2, Avil, B3gnt9, Qtgal, B4galnt2, Baiap2, Baiap3, Banf1, Banp, Batf3, Bax, Bbip1, Bbs2, Bcl2a1a, Bcl2a1b, Bcl2l12, Bcl7a (PMID 38685157)
- Bcl7c, Bcorl1, Bfar, Bhlhe41, Bik, Bloc1s1, Bmp4, Bmyc, Bnc2, Bnip1, Bola1, Bola2, Bora, Borcs5, Brd9, Brpf1, Brsk1, Bud13, Bvht, C1qtnf12, C1qtnf4, C1s1, C1s2, C4a, C4bp-ps1, Cabp7, Cabyr, Cacna1a, Hpca, Cacna1d, Cacnb1, Camk2d, Camk4, Camta2, Cand2, Capn12, Caprin2, Ca15, Card10, Carm1, Carmil1, Carmil2, Carmn, Caskin1, Casp4, Casq1, Catsper2, Catsperg1, Cbarp, Cblc, Cbs, Cbx6, Cc2d1b, Ccdc12, Ccdc152, Ccdc160, Ccdc163, Ccdc171, Ccdc183, Ccdc191, Ccdc24, Ccdc28a, Ccdc38, Ccdc39, Ccdc57, Ccdc62, Ccdc66, Ccdc73, Ccdc77, Ccdc82, Cchcr1, Ccl19, Ccl27a, Ccl9, Ccm2l, Ccn6, Ccna2, Ccnl1, Ccnl2, Cd19, Cd2, Cd200, Cd55os, Cd63, Cd72, Cdan1, Cdh17, Cdiptos, Cdk10, Cdk11b, Cdk3, Cdk5, Cdk9, Cdr2l, Cebpb, Cebpe, Cebpzos, Celsr1, Cenatac, Cenpa, Cenpm, Cenpx, Cep131, Cep57, Cep95, Ces1b, Cfap119, Cfap141, Cfap251, Cfap53, Cfap96, Chchd10, Chd3, Chd6, Chka, Chn1os3, Chrd, Ciao2b, Ciart, Cib1, Cimap1b, Cimip2b, Cisd3, Ciz1, Ckb, Clasrp, Clca3a1, Clcf1, Cldn3, Clec9a, Clk1, Clk2, Clk3, Clk4, Clpp, Cmc4, Cnbd2, Cnksr1, Cnn1, Cnn2, Cnot7, Cnrip1, Cntd1, Cntfr, Cntnap1, Col11a2, Col27a1, Col5a1, Col5a2, Col6a1, Col6a3 (PMID 38685157)
- Col9a3, Comtd1, Cope, Coro2b, Coro7, Cox17, Cox19, Cox20, Cox5b, Cox6b1, Cox6c, Cox7c, Cox7c-ps1, Cpeb1, Cpne2, Cpne7, Cpsf1, Cpsf4, Cpsf4l, Cpsf7, Cpt1c, Cracr2b, Crip3, Csf1, Csf2ra, Csf3r, Cspp1, Csrnp2, Csrp3, Ctcfl, Ctla2b, Ctsa, Ctu2, Ctxn1, Cuedc1, Cuedc2, Cul9, Cxcl11, Cxcl17, Cxcl2, Cxcr5, Cyp21a1, Cyp2a4, Cyp2d13, Cyp2d37-ps, Cyp2j8, Cyp2j9, Cyp46a1, Cyp4a32, Cyp4f13, Cyp4f15, Cyp4f17, Czib, D5Ertd605e, D8Ertd738e, Dab2, Dalrd3, Dancr, Dapk3, Dazap1, Dbp, Dcaf15, Dcdc2b, Dclre1c, Dcp1b, Dctpp1, Ddit3, Ddr2, Ddx39b, Ddx49, Ddx55, Deaf1, Degs1l, Dennd1c, Dennd2d, Dennd4b, Dennd6b, Des, Dffb, Dguok, Dhrs13os, Dhx16, Dhx35, Dimt1, Dio3os, Dlec1, Dlgap4, Dmac2, Dmac2l, Dmap1, Dmpk, Dmtf1, Dmwd, Dnaaf1, Dnajc17, Dnajc4, Dnali1, Dnase1, Dnase1l2, Dnd1, Dnhd1, Dnm1, Dnmt3b, Doc2a, Doc2g, Dock6, Dok3, Dok4, Donson, Dpm2, Dpm3, Dpt, Dpysl2, Dqx1, Drg2, Dtx3, Dus4l, Dusp11, Dusp23, Dvl1, Dxo, Dynlrb1, Dynlt4, E4f1, Echdc2, Eda2r, Edc4, Edf1, Efcc1, Egfl7, Egfl8, Ehf, Eif3k, Ell, Ell3, Eln, Elob, Elp6, Eme1, Eml5, Emsy, Eng, Enkd1, Eno3, Enoph1, Entpd8, Entrep3, Epb41l4a, Epn3, Eps8l1 (PMID 38685157)
- Eral1, Ercc1, Ercc5, Ercc6, Erdr1x, Eri2, Ermard, Esrp1, Etfb, Etohd2, Etv4, Eva1b, Ewsr1, Exd1, Exoc3l, Exosc4, Exosc6, Exosc8, Faap100, Fads3, Fam131a, Fam171a2, Fam209, Fam228a, Fam25a, Fam78a, Sack1e, Fanca, Fancc, Fanci, Far2, Fastk, Fbf1, Fbrs, Fbrsl1, Fbxl12, Fbxl2, Fbxl22, Fbxl6, Fbxl9, Fbxo36, Fbxw7, Fdxr, Fendrr, Fer1l6, Fes, Fetub, Fgd2, Fgfbp1, Fgfr1, Fgfr3, Fhad1, Fhip2b, Fhod1, Filip1l, Fitm1, Fkbp11, Fkbp14, Flcn, Flnc, Flt3, Flt3l, Flywch2, Fmo2, Fnbp4, Foxf1, Foxp2, Foxp3, Foxp4, Fpgs, Frey1, Frg2f1, Frs3, Fsd1, Fuz, Fxyd1, Fxyd3, Fxyd5, Fxyd7, G6pc3, Gabbr1, Gabrp, Gadd45b, Gadd45gip1, Galt, Gamt, Ganc, Garin1b, Gask1b, Gbp11, Gbp8, Gcfc2, Gcgr, Gckr, Gen1, Gga3, Ggnbp1, Ggt1, Gigyf1, Gimap1, Gimap3, Gimap8, Gin1, Git1, Glb1l, Glcci1, Gli1, Gli2, Glrp1, Glrx3, Glt8d1, Gmeb2, Gmfg, Gmip, Gnao1, Gnas, Gnat1, Gng5, Gnl2, Gnl3, Gnrh1, Golga7b, Gon4l, Gon7, Gpat2, Gpn2, Gpr12, Gpr135, Gpr137, Gpr146, Gpr160, Gpr21, Gpr4, Gpr55, Gpr62, Gpr85, Gprasp1, Gps2, Gpsm1, Gpx3, Gramd1a, Gramd1c, Gramd2a, Grik5, Grin3b, Grk3, Grk4, Gsdme, Gstm1, Gstp2 (PMID 38685157)
- Gstp3, Gstt2, Gtf2a2, Gtf2h5, Gtpbp6, Gt(ROSA)26Sor, Gtse1, Guca1a, Gys1, H2ac20, H2aj, H2-T13, H2-D1, H2-K2, H2-Ob, H2-Q6, H2-T10, H2-T22, Haghl, Hamp2, Haus3, Haus5, Haus7, Hcfc1r1, Hdac6, Hdac7, Hdc, Hdgfl2, Hdgfl3, Hectd2, Hexd, Hexim2, Hgh1, Hif3a, Hinfp, Hint2, Hirip3, Hjurp, Hmces, Hmcn1, Hmcn2, Hmg20a, Hmg20b, Hmgcs1, Hnf1b, Hnrnpa1, Hnrnph1, Hnrnph3, Hnrnpl, Homer3, Hook2, Hormad2, Hoxaas2, Hoxb3, Hoxb3os, Hoxb4, Hoxb6, Hp, Hps3, Hrct1, Hrh1, Hsd17b1, Hsd3b2, Hsf1, Hsf4, Hspa1l, Hydin, Hypk, Ier2, Ier5l, Iffo1, Ifi203, Ifi213, Ifi27l2b, Ifit1, Ifrd1, Ift43, Igf1, Igf2, Igf2r, Il10ra, Il15, Il15ra, Il17rc, Il17re, Il18rap, Il1a, Il3ra, Ilkap, Inafm1, Inca1, Inha, Inhba, Inpp4b, Inpp5k, Insig1, Ints6l, Ipcef1, Iqcb1, Iqcg, Irag2, Irf9, Irs1, Isyna1, Itga10, Itga2b, Itga5, Itga7, Izumo4, Jak3, Jmjd8, Josd2, Jpx, Kank3, Kansl1l, Kat2a, Kbtbd3, Kcnab1, Kcne3, Kcnh2, Kcnh7, Kcnip3, Kcnq1ot1, Kcnt1, Kcp, Kctd6, Khdc4, Kif12, Kif1a, Kif20a, Kif3a, Kif5a, Kifc2, Kin, Klc1, Klc3, Klf10, Klhdc8b, Klhl17, Klhl30, Klkb1, Kmt5c, Krabd3, Kri1, Krtcap2, Krtcap3, Kyat1, Lag3, Lama5, Lars2 (PMID 38685157)
- Lax1, Ldaf1, Lenep, Leng1, Letm2, Lgals1, Lgals2, Lgals4, Lhfpl2, Lhpp, Lilrb4b, Limk2, Lims2, Lin37, Lingo4, Lmbr1l, Lmnb2, Lmntd2, Loxl3, Lpar6, Lppos, Lrit1, Lrit2, Lrp1, Lrrc39, Lrrc45, Lrrc51, Lrrc61, Lrrc71, Lrrc75a, Lrrd1, Lrwd1, Lsm3, Lsm7, Lsp1, Lss, Ltb, Ltbp2, Ltbp3, Ltc4s, Luc7l2, Ly6d, Ly6g5b, Lyar, Lypla2, Lzts2, Mab21l3, Macroh2a2, Magoh, Mak16, Mamdc4, Man2c1, Map1s, Map3k12, Map3k6, Map3k8, Map4k2, Mapk12, Mapk13, Mapk15, Mapk1ip1, Mapk8ip3, Mapre3, Mapt, Mast2, Mast3, Matcap1, Matk, Mau2, Mbd6, Mcee, Mdk, Mdm4, Mecom, Med12, Med26, Med29, Megf6, Mep1a, Metap1d, Mettl17, Mettl25b, Slc75a1, Mfsd2b, Mgp, Mgst3, Mib2, Mical1, Micall2, Micos10, Micu3, Mid1, Mier2, Mif, Miip, Mill2, Milr1, Mir17hg, Mir290a, Mir3064, Mir5125, Mir6236, Mir6397, Mir682, Mir692-1, Mir7051, Mir7079, Mirg, Mlxipl, Mmaa, Mmp14, Mmp23, Mmp24, Mmp3, Mndal, Mob3c, Mon1a, Morc2a, Morc3, Mospd3, Mpp4, Mprip, Mrgbp, Mri1, Mrm1, Mrm3, Mroh3, Mroh7, Mrpl14, Mrpl18, Mrpl23, Mrpl38, Mrpl52, Mrpl54, Mrpl58, Mrps11, Mrps21, Ms4a4b, Ms4a4d, Msantd1, Msantd2, Msantd5l, Msh5, Mss51, Msto1, Mt1, Mta1, Mterf1a, Mterf1b, Mterf3 (PMID 38685157)

Compound: bisphenol F (MeSH C000611646)
